Macrophage metabolic reprogramming during chronic lung disease
Macrophage metabolic reprogramming during chronic lung disease. Patricia P. Ogger, et al. Mucosal Immunol. 2020 Nov 12 :1-14. PMC7658438, F3

Several metabolic pathways are rewired during chronic lung disease. While this response exists to clear invading pathogens and launch an inflammatory response, long-term activation of these pathways has negative implications. The glycolysis pathway supports inflammatory responses of AM, while iron and metabolites produced in the TCA cycle can function as bacterial substrates and contribute to pathogen survival. While fatty acid synthesis and oxidation is useful as a way of storing energy and alternative energy source during times of macrophage activation, fatty acid synthesis can also contribute to mucus production. Leukotrienes contribute to the AM pro-inflammatory phenotype but also cause bronchial constriction and contribute to airway remodelling in asthmatics by causing smooth muscle thickening. The amino acid arginine is a proliferator for collagen via ornithine and proline and can thereby contribute to extracellular matrix deposition.
